coenzyme A biosynthesis III (archaea) (MetaCyc pathway; reactions matched in BKMS-react)

- pantetheine-phosphate adenylyltransferase (EC 2.7.7.3) [Homo sapiens COASY; Mus musculus Coasy; Saccharomyces cerevisiae S288C CAB4; Escherichia coli K-12 coaD; Arabidopsis thaliana COAD; Bacillus subtilis subsp. subtilis str. 168 coaD]: ATP + pantetheine 4'-phosphate = diphosphate + 3'-dephospho-CoA
   note: natural substrates
   ids: KEGG R03035; MetaCyc PANTEPADENYLYLTRAN-RXN; SABIO-RK 12078,2884; BRENDA BR47876
- phosphopantothenate-cysteine ligase (CTP) (EC 6.3.2.5) [Saccharomyces cerevisiae S288C CAB2; Escherichia coli K-12 coaBC; Arabidopsis thaliana PPCS2; Bacillus subtilis subsp. subtilis str. 168 coaBC]: CTP + (R)-4'-phosphopantothenate + L-cysteine = CMP + diphosphate + N-[(R)-4'-phosphopantothenoyl]-L-cysteine
   note: natural substrates
   ids: KEGG R04231; MetaCyc P-PANTOCYSLIG-RXN; SABIO-RK 3942; BRENDA BR48388
- GTP-dependent dephospho-CoA kinase (EC 2.7.1.237): GTP + 3'-dephospho-CoA = GDP + CoA
   note: natural substrates
   ids: MetaCyc RXN-22912; BRENDA BR53211
- phosphopantothenoylcysteine decarboxylase (EC 4.1.1.36) [Homo sapiens PPCDC; Mus musculus Ppcdc; Escherichia coli K-12 coaBC; Arabidopsis thaliana HAL3A, HAL3B; Bacillus subtilis subsp. subtilis str. 168 coaBC]: N-[(R)-4'-phosphopantothenoyl]-L-cysteine = pantotheine 4'-phosphate + CO2
   note: natural substrates
   ids: KEGG R03269; MetaCyc P-PANTOCYSDECARB-RXN; SABIO-RK 3090; BRENDA BR295
Gene names in square brackets are Swiss-Prot proteins with that EC number.